Increase, lipid accumulation leads to Increase, small intestine steatosis
Key event relationship 3855, AOP-Wiki
Upstream event: Increase, lipid accumulation
Downstream event: Increase, small intestine steatosis

Part of:
- Inhibition to Microsomal Triglyceride Transfer Protein Leads to Steatosis (AOP 653)